LexA regulon
Mycobacterium smegmatis str. MC2 155, CollecTF

Regulator gene: A0QVY5

Repressed targets (1):
- MSMEG_2723: site GAACAGGTGTTC at NC_008596.1:2792244-2792255, EMSA, Site directed mutagenesis, Visual sequence inspection, xylE reporter assay, PMID 9427395
